Reaction: N(tele)-phospho-L-histidyl/L-threonyl-[pyruvate, phosphate dikinase] (MNXM1090187) + ADP (MNXM40333) = N(tele)-phospho-L-histidyl/O-phospho-L-threonyl-[pyruvate, phosphate dikinase] (MNXM1090188) + AMP (MNXM728294)
Not balanced or not checked.

The same reaction in each source database:
- Rhea: N(tele)-phospho-L-histidyl/L-threonyl-[pyruvate, phosphate dikinase] + ADP = N(tele)-phospho-L-histidyl/O-phospho-L-threonyl-[pyruvate, phosphate dikinase] + AMP + H(+)

Names: [pyruvate, phosphate dikinase] kinase
EC numbers: 2.7.11.32 ([pyruvate, phosphate dikinase] kinase)
Source identifiers: Rhea 43692
MetaNetX MNXR168384
